GADD45A: innate immunity interactions
Curated in InnateDB. Organism: Homo sapiens.

GADD45A physically associates with NUCB2 (physical association). coimmunoprecipitation, epithelial cell, embryonic kidney cell line, PMID 21988832
GADD45A physically associates with SH3GLB1 (physical association). coimmunoprecipitation, epithelial cell, embryonic kidney cell line, PMID 21988832